# PTPRR
Type: protein
Organism: Homo sapiens
Identifier: Q15256
Protein name: Receptor-type tyrosine-protein phosphatase R

Curated causal relations that act on it:
- ERK1/2 (protein family: MAPK3, MAPK1) up-regulates the activity of PTPRR by phosphorylation.
  Evidence (PMID 11493009; inferred from 70% family members): Specifically, the complex formation between PTP-SL and ERK2 involves an unusual interaction leading to the phosphorylation of PTP-SL by ERK2 at Thr253 and the inactivating dephosphorylation of ERK2 by PTP-SL.
- Gbeta (protein family: GNB5, GNB3, GNB1, GNB2, GNB4) up-regulates the activity of PTPRR by phosphorylation.
  Evidence (PMID 11493009; inferred from 70% family members): Specifically, the complex formation between PTP-SL and ERK2 involves an unusual interaction leading to the phosphorylation of PTP-SL by ERK2 at Thr253 and the inactivating dephosphorylation of ERK2 by PTP-SL.
- MAPK1 (Mitogen-activated protein kinase 1) up-regulates the activity of PTPRR by phosphorylation at Thr361 (EPFVSIPtPREKVAM).
  Evidence (PMID 11493009): Specifically, the complex formation between PTP-SL and ERK2 involves an unusual interaction leading to the phosphorylation of PTP-SL by ERK2 at Thr253 and the inactivating dephosphorylation of ERK2 by PTP-SL.
- MAPK3 (Mitogen-activated protein kinase 3) up-regulates the activity of PTPRR by phosphorylation at Thr361 (EPFVSIPtPREKVAM).
  Evidence (PMID 11493009): Specifically, the complex formation between PTP-SL and ERK2 involves an unusual interaction leading to the phosphorylation of PTP-SL by ERK2 at Thr253 and the inactivating dephosphorylation of ERK2 by PTP-SL.
- PRKACA (cAMP-dependent protein kinase catalytic subunit alpha) down-regulates the activity of PTPRR by phosphorylation at Ser339 (GLQERRGsNVSLTLD).
  Evidence (PMID 10601328; Chlorocebus aethiops): The PKA phosphorylation site on PTP-SL was identified as the Ser(231) residue. treatment of COS-7 cells with PKA activators, or overexpression of the Calpha catalytic subunit of PKA, inhibited the cytoplasmic retention of ERK2 and p38alpha by wild-type PTP-SL, but not by a PTP-SL S231A mutant.